XXXG xyloglucan oligosaccharide (cpd23848) in ModelSEED biochemistry

formula C39H66O33, charge 0, mass 1062.0; SMILES OC[C@H]1OC(O)[C@H](O)[C@@H](O)[C@@H]1O[C@@H]1O[C@H](CO[C@H]2OC[C@@H](O)[C@H](O)[C@H]2O)[C@@H](O[C@@H]2O[C@H](CO[C@H]3OC[C@@H](O)[C@H](O)[C@H]3O)[C@@H](O[C@@H]3O[C@H](CO[C@H]4OC[C@@H](O)[C@H](O)[C@H]4O)[C@@H](O)[C@H](O)[C@H]3O)[C@H](O)[C@H]2O)[C@H](O)[C@H]1O; InChIKey PZUPAGRIHCRVKN-QIEBSZABSA-N

MetaCyc CPD-13375

Formed in:
- H2O [inside] + ATP [inside] + XXXG xyloglucan oligosaccharide [outside] => ADP [inside] + Phosphate [inside] + H+ [inside] + XXXG xyloglucan oligosaccharide [inside] (rxn18519, EC 3.6.3.18)
- H2O + Xyloglucan <=> XXXG xyloglucan oligosaccharide + XXLG xyloglucan oligosaccharide + XLXG xyloglucan oligosaccharide + XLLG xyloglucan oligosaccharide (rxn22866, EC 3.2.1.155)
- H2O + XXLG xyloglucan oligosaccharide <=> beta D-Galactose + XXXG xyloglucan oligosaccharide (rxn22867, EC 3.2.1.23)
- H2O + XLXG xyloglucan oligosaccharide <=> beta D-Galactose + XXXG xyloglucan oligosaccharide (rxn22868, EC 3.2.1.23)
- 2 H2O + XLLG xyloglucan oligosaccharide => 2 beta D-Galactose + XXXG xyloglucan oligosaccharide (rxn22869, EC 3.2.1.23)
- 2 H2O + XLLG xyloglucan oligosaccharide => 2 Galactose + XXXG xyloglucan oligosaccharide (rxn45012)
- H2O + XXLG xyloglucan oligosaccharide <=> Galactose + XXXG xyloglucan oligosaccharide (rxn45200)
- H2O + XLXG xyloglucan oligosaccharide <=> Galactose + XXXG xyloglucan oligosaccharide (rxn47944)
Consumed in:
- 3 H2O + XXXG xyloglucan oligosaccharide => beta-D-Glucose + 3 Xyl-alpha(1,6)-Glc (rxn17905, EC 3.2.1.120)
- H2O + XXXG xyloglucan oligosaccharide <=> alpha-D-xylosyl-(1->6)-beta-D-glucosyl- (1->4)-beta-D-glucose + alpha-D-xylosyl-(1->6)-beta-D-glucosyl- (1->4)-beta-D-glucosyl-(6->1)-alpha-D-xylose (rxn17928, EC 3.2.1.150)
- 3 H2O + XXXG xyloglucan oligosaccharide => D-Glucose + 3 Xyl-alpha(1,6)-Glc (rxn46019, EC 3.2.1.120)